DGKB (Homo sapiens): relations recorded in HumanCyc
Pathway Commons derived these pairs by rule from the database's reactions. Any PMIDs belong to those reactions, and may not test the pair.

DGKB catalyses a step that follows the step catalysed by CEL; LIPC; LIPE [PMID 8812477]; LIPF; LIPG; LPL [PMID 1969408]; PLCB1 [PMID 1333955, 1374290, 1376928, 1599430, 1644792, 1705565 and 24 more]; PLCB2 [PMID 1333955, 1374290, 1376928, 1599430, 1644792, 1705565 and 24 more]; PLCB3 [PMID 1333955, 1374290, 1376928, 1599430, 1644792, 1705565 and 40 more]; PLCB4 [PMID 1333955, 1644792, 2167438, 2175712, 2550068, 2841328 and 32 more]; PLCD1 [PMID 1333955, 1644792, 2167438, 2175712, 2550068, 2841328 and 33 more]; PLCD3 [PMID 1333955, 1644792, 2167438, 2175712, 2550068, 2841328 and 32 more]; PLCD4 [PMID 1644792, 2167438, 7607669, 7612006, 7633416, 7789993 and 16 more]; PLCE1 [PMID 1333955, 1644792, 2167438, 2175712, 2550068, 2841328 and 32 more]; PLCG1 [PMID 1333955, 1644792, 2167438, 2175712, 2550068, 2841328 and 32 more]; PLCG2 [PMID 1333955, 1374290, 1376928, 1599430, 1644792, 1705565 and 41 more]; PLCH1 [PMID 1333955, 1644792, 2167438, 2175712, 2550068, 2841328 and 32 more]; PLCH2 [PMID 1333955, 1644792, 2167438, 2175712, 2550068, 2841328 and 32 more]; PLCZ1 [PMID 1333955, 1644792, 2167438, 2175712, 2550068, 2841328 and 32 more]; PNLIP [PMID 10769148]; PNLIPRP2; PNLIPRP3; PNPLA2; PNPLA3; PNPLA4.
DGKB catalyses a step that follows the step catalysed by SAMD8; SGMS1 [PMID 14685263, 17449912]; SGMS2 [PMID 2175712, 4339164, 4817756, 8626548, 11080611, 14685263 and 5 more].
DGKB catalyses a step that precedes the step catalysed by CDS1 [PMID 9115637]; CDS2 [PMID 9889000]; PCNA [PMID 9889000]; PROKR2 [PMID 9889000]; TMEM230 [PMID 9889000].
DGKB controls consumption of 1,2-diacyl-sn-glycerol [PMID 2175712, 8626548, 11080611, 18062770].
DGKB controls production of 1,2-diacyl-sn-glycerol 3-phosphate [PMID 2175712, 8626548, 11080611, 18062770].